# ALAS2
Organism: Homo sapiens
Identifier: P22557
Protein name: 5-aminolevulinate synthase, erythroid-specific, mitochondrial

Regulation collected from pathway and interaction resources:
GATA1 (Erythroid transcription factor) induces transcription of ALAS2 [ARACNe-GTEx, ExTRI, NTNU.Curated, TFactS, TRRD, TRRUST, DoRothEA confidence A; PMID 2050125, 23935018, 5343]
CREB1 (Cyclic AMP-responsive element-binding protein 1) induces transcription of ALAS2 [ExTRI, NTNU.Curated; PMID 10600163, 11139395]
FOXM1 (Forkhead box protein M1) induces transcription of ALAS2 [ExTRI, NTNU.Curated; PMID 15123725]
HIF1A (Hypoxia-inducible factor 1-alpha) induces transcription of ALAS2 [DoRothEA-A, ExTRI, HTRI, HTRIdb, RegNetwork, SIGNOR, TRED, TRRUST, DoRothEA confidence A; PMID 21207956]
NFE2 (Transcription factor NF-E2 45 kDa subunit) induces transcription of ALAS2 [ExTRI, NTNU.Curated; PMID 2050125]
Binding partners, no direction known: BANP [HINT, HuRI, InnateDB, IntAct; PMID 25910212, 25416956, 32296183]; SUCLA2 [HPRD, MPPI, SPIKE; PMID 10727444, 16189514]

Intercellular roles and location: intracellular